# dimethylsulfide dehydrogenase subunit beta
KEGG ortholog K16965
Symbol: ddhB

Reactions catalysed:
* Dimethyl sulfide + 2 Ferricytochrome c2 + H2O <=> Dimethyl sulfoxide + 2 Ferrocytochrome c2 + 2 H+ (R09500)

Pathways:
* Sulfur metabolism (map00920)
* Metabolic pathways (map01100)
* Microbial metabolism in diverse environments (map01120)

Cross-references:
* RN: R09500

References:
* McDevitt CA et al. Molecular analysis of dimethyl sulphide dehydrogenase from Rhodovulum sulfidophilum: its place in the dimethyl sulphoxide reductase family of microbial molybdopterin-containing enzymes. Mol Microbiol 44:1575-87 (2002) PMID:12067345
* Thorell HD et al. A gene cluster for chlorate metabolism in Ideonella dechloratans. Appl Environ Microbiol 69:5585-92 (2003) PMID:12957948
